2-(methylsulfanyl)acetyl-CoA + butan-1-ol = butyl 2-(methylsulfanyl)acetate + CoA
Rhea reaction RHEA:64672

Left side:
- 2-(methylsulfanyl)acetyl-CoA [2-(methylsulfanyl)acetyl-CoA(4−)]: CHEBI:156076; formula C24H36N7O17P3S2, charge -4; SMILES CSCC(=O)SCCNC(=O)CCNC(=O)[C@H](O)C(C)(C)COP(=O)([O-])OP(=O)([O-])OC[C@H]1O[C@@H](n2cnc3c(N)ncnc32)[C@H](O)[C@@H]1OP(=O)([O-])[O-]
- butan-1-ol: CHEBI:28885; formula C4H10O, charge 0; SMILES CCCCO
Right side:
- butyl 2-(methylsulfanyl)acetate: CHEBI:156077; formula C7H14O2S, charge 0; SMILES CCCCOC(=O)CSC
- CoA [coenzyme A(4−)]: CHEBI:57287; formula C21H32N7O16P3S, charge -4; SMILES CC(C)(COP(=O)([O-])OP(=O)([O-])OC[C@H]1O[C@@H](n2cnc3c(N)ncnc32)[C@H](O)[C@@H]1OP(=O)([O-])[O-])[C@@H](O)C(=O)NCCC(=O)NCCS
Reaction SMILES (left to right): CSCC(=O)SCCNC(=O)CCNC(=O)[C@H](O)C(C)(C)COP(=O)([O-])OP(=O)([O-])OC[C@H]1O[C@@H](N2C=NC3=C2N=CN=C3N)[C@H](O)[C@@H]1OP(=O)([O-])[O-].CCCCO>>CCCCOC(=O)CSC.CC(C)(COP(=O)([O-])OP(=O)([O-])OC[C@H]1O[C@@H](N2C=NC3=C2N=CN=C3N)[C@H](O)[C@@H]1OP(=O)([O-])[O-])[C@@H](O)C(=O)NCCC(=O)NCCS
Status: approved, chemically balanced.

Enzymes curated in Swiss-Prot (5 proteins, 3 organisms):
- Actinidia chinensis var. chinensis (Chinese soft-hair kiwi): AT9, Alcohol acyltransferase 9 (A0A2R6PLK2; physiological direction left-to-right; by similarity); AT16, Alcohol acyltransferase 16 (A0A2R6Q326; physiological direction left-to-right; experimental; PMID:21450321)
- Actinidia deliciosa (Kiwi): AT1, Alcohol acyltransferase 1 (A0A068BGA5; physiological direction left-to-right; experimental; PMID:21450321); AT9, Alcohol acyltransferase 9 (P0DO25; physiological direction left-to-right; experimental; PMID:21450321)
- Actinidia eriantha (Velvet vine) (Actinidia fulvicoma var. lanata): AT9, Alcohol acyltransferase 9 (A0A068BIF1; physiological direction left-to-right; experimental; PMID:21450321)

Literature: PMID:21450321
